Carnitine shuttle 1 (Mouse)
Organism: Mus musculus
Type: Gene Ontology causal activity model

Activities in causal order:
1. ATP citrate synthase activity, enabled by Acly [direct assay: PMID 25450640]
   ATP(4-) + citric acid + coenzyme A(4-) => oxaloacetate(2-) + hydrogenphosphate + ADP(3-) + acetyl-CoA(4-)
   occurs in: cytosol [PMID 34491895]
   is causally upstream of, negative effect (-) step 10 (Acaca acetyl-CoA carboxylase activity); step 8 (Acacb acetyl-CoA carboxylase activity)
2. palmitoyl-CoA ligase activity, enabled by Acsl1 [mutant phenotype: PMID 20620995]
   ATP(4-) + coenzyme A(4-) + hexadecanoate => diphosphate(3-) + adenosine 5'-monophosphate(2-) + palmitoyl-CoA(4-)
   occurs in: mitochondrial outer membrane [PMID 20620995]
   provides input for step 12 (Cpt1b carnitine O-palmitoyltransferase activity)
3. carnitine transmembrane transporter activity, enabled by Slc22a5 [direct assay, mutant phenotype: PMID 11010964, PMID 8670273]
   ends in: cytosol
   occurs in: plasma membrane [PMID 8670273]
   part of: carnitine transmembrane transport (part of carnitine transport) [PMID 8670273]
   primary input: carnitine; sodium(1+)
   starts from: extracellular region
   provides input for step 4 (porin activity)
4. porin activity
   ends in: mitochondrial intermembrane space
   part of: carnitine transport
   primary input: carnitine
   starts from: cytosol
   provides input for step 12 (Cpt1b carnitine O-palmitoyltransferase activity)
5. protein serine/threonine kinase activity, enabled by Stk11 [mutant phenotype: PMID 17855357]
   ATP(4-) + Prkaa2 => ADP(3-)
   occurs in: cytosol [PMID 11297520]
   indirectly positively regulates (+) step 6 (Prkaa2 AMP-activated protein kinase activity) [mutant phenotype: PMID 17855357]
6. AMP-activated protein kinase activity, enabled by Prkaa2 [genetic interaction: PMID 24913514]
   ATP(4-) + Acacb => ADP(3-) [PMID 24913514]
   occurs in: cytosol [PMID 30201684]
   small-molecule activator (+): adenosine 5'-monophosphate(2-) [PMID 17855357]
   directly negatively regulates (-) step 8 (Acacb acetyl-CoA carboxylase activity)
7. enzyme inhibitor activity, enabled by protein-containing complex (made of Mid1ip1, Thrsp) [sequence orthology: PMID 24277613]
   occurs in: cytosol [PMID 20457939]
   directly negatively regulates (-) step 10 (Acaca acetyl-CoA carboxylase activity) [sequence orthology: PMID 24277613]; step 8 (Acacb acetyl-CoA carboxylase activity) [sequence orthology: PMID 24277613]
8. acetyl-CoA carboxylase activity, enabled by Acacb [direct assay: PMID 17210641]
   hydrogencarbonate + ATP(4-) + acetyl-CoA(4-) => hydrogenphosphate + ADP(3-) + malonyl-CoA(5-)
   occurs in: mitochondrial outer membrane [PMID 10677481]
   part of: biological regulation [PMID 6487267]
   small-molecule activator (+): citric acid
9. enzyme activator activity, enabled by Mid1ip1 [direct assay: PMID 20457939]
   occurs in: cytosol [PMID 20457939]
   directly positively regulates (+) step 10 (Acaca acetyl-CoA carboxylase activity) [direct assay: PMID 20457939]
10. acetyl-CoA carboxylase activity, enabled by Acaca [direct assay: PMID 20952656]
   hydrogencarbonate + ATP(4-) + acetyl-CoA(4-) => hydrogenphosphate + ADP(3-) + malonyl-CoA(5-)
   occurs in: cytosol [PMID 20457939]
   part of: fatty-acyl-CoA biosynthetic process
   small-molecule activator (+): citric acid
11. biological regulation
   negatively regulates (-) carnitine shuttle [sequence orthology: PMID 6487267]
12. carnitine O-palmitoyltransferase activity, enabled by Cpt1b [direct assay, mutant phenotype: PMID 18023382, PMID 34610308]
   palmitoyl-CoA(4-) => coenzyme A(4-)
   occurs in: mitochondrial intermembrane space [PMID 34610308]
   part of: carnitine shuttle [PMID 18023382]
   primary input: (R)-carnitine
   primary output: O-palmitoyl-L-carnitine
   small-molecule inhibitor (-): malonyl-CoA(5-) [PMID 6487267]
   provides input for step 13 (Slc25a20 O-acyl-L-carnitine transmembrane transporter activity)
13. O-acyl-L-carnitine transmembrane transporter activity, enabled by Slc25a20 [sequence orthology: PMID 9399886]
   ends in: mitochondrial matrix
   occurs in: mitochondrial inner membrane [PMID 1420325]
   part of: carnitine shuttle [PMID 24969106]
   primary input: (R)-carnitine; O-palmitoyl-L-carnitine
   starts from: mitochondrial intermembrane space
   provides input for step 14 (Cpt2 carnitine O-palmitoyltransferase activity)
14. carnitine O-palmitoyltransferase activity, enabled by Cpt2 [mutant phenotype: PMID 28916721]
   O-palmitoyl-L-carnitine + coenzyme A(4-) => palmitoyl-CoA(4-)
   occurs in: mitochondrial matrix [PMID 28916721]
   part of: carnitine shuttle [PMID 28916721]
   primary input: O-palmitoyl-L-carnitine
   primary output: (R)-carnitine

Gene products: Acaca, Acacb, Acly, Acsl1, Cpt1b, Cpt2, Mid1ip1, Prkaa2, Slc22a5, Slc25a20, Stk11, Thrsp